Exchange and demand reactions in an organism that the file does not name
Subsystem of Published model iMH551, a genome-scale metabolic model of an organism that the file does not name. It holds 88 reactions.

Boundary reactions, no Compartment, leaves the system: Biomass.

Boundary reactions, extracellular, both ways: Isomaltose(extracellular); H(extracellular); (R)-Lactate(extracellular); (S)-Lactate(extracellular); (S)-Malate(extracellular); Na(extracellular); 2-Oxoglutarate(extracellular); Acetate(extracellular); Alkylphosphonate(extracellular); alpha-Methyl_glutamate(extracellular); Antimonite(extracellular); Arsenite(extracellular); K(extracellular); Carnitine(extracellular); Choline(extracellular); Mg2(extracellular); CO2(extracellular); Cobalt(extracellular); D-Alanine(extracellular); D-Fructose_6-phosphate(extracellular); D-Galactose_6-phosphate(extracellular); D-Gluconic_acid(extracellular); D-Glucose_1-phosphate(extracellular); D-Glucose_6-phosphate(extracellular); D-Glutamate(extracellular); D-Mannose_6-phosphate(extracellular); D-Ribose(extracellular); D-Serine(extracellular); D-Tagatose_6-phosphate(extracellular); Ethanol(extracellular); Fe3-ferrichrome(extracellular); Glycerol(extracellular); Glycine(extracellular); Glycolate(extracellular); sn-Glycerol_3-phosphate(extracellular); H2O(extracellular); Hg2(extracellular); Iron(extracellular); L-Alanine(extracellular); L-Arginine(extracellular); L-Ornithine(extracellular); L-Glutamate(extracellular); L-Glutamine(extracellular); L-Isoleucine(extracellular); L-Leucine(extracellular); L-Lysine(extracellular); L-Proline(extracellular); L-Valine(extracellular); Maltodextrin(extracellular); Melibiose(extracellular); Mn2(extracellular); Molybdate(extracellular); NH3(extracellular); Ni2(extracellular); Nicotinamide(extracellular); Nicotinate(extracellular); Nitrate(extracellular); Nitrite(extracellular); Orthophosphate(extracellular); Oxygen(extracellular); alpha,alpha'-Trehalose(extracellular); Arbutin(extracellular); D-Fructose(extracellular); D-Glucose(extracellular); D-Glucoside(extracellular); D-Mannitol(extracellular); D-Mannose(extracellular); Lactose(extracellular); Maltose(extracellular); N-Acetyl-D-glucosamine(extracellular); Phosphonate(extracellular); Putrescine(extracellular); Pyrimidine(extracellular); Raffinose(extracellular); Sorbose_1-phosphate(extracellular); Spermidine(extracellular); Sucrose(extracellular); Sulfide(extracellular); Sulfite(extracellular); Sulfur(extracellular); Teichoic_acid(extracellular); Thiamin(extracellular); Thiosulfate(extracellular); Uracil(extracellular); Ascorbate(extracellular); Xanthine(extracellular); Zn2(extracellular).